Proposed chemical structures and major metabolic pathway of morusin in six species (including rat, monkey, dog, rabbit, minipig, and human)
Identification of the Metabolic Enzyme Involved Morusin Metabolism and Characterization of Its Metabolites by Ultraperformance Liquid Chromatography Quadrupole Time-of-Flight Mass Spectrometry (UPLC/Q-TOF-MS/MS). Xianbao Shi, et al. Evid Based Complement Alternat Med. 2016;2016:9240103. PMC5028857, F4
